Lipopolysaccharides (part 17 of 46)
Homo sapiens, Comparative Toxicogenomics Database, MeSH D008070

- Ribavirin inhibits the reaction [Lipopolysaccharides results in increased secretion of IFNG protein] (PMID 9722937)
- Silymarin inhibits the reaction [Lipopolysaccharides results in increased expression of IFNG protein] (PMID 24707119)
- Spironolactone inhibits the reaction [[Tetradecanoylphorbol Acetate co-treated with Lipopolysaccharides] results in increased expression of IFNG protein] (PMID 17051331)
- Sulfasalazine inhibits the reaction [[Tetradecanoylphorbol Acetate co-treated with Lipopolysaccharides] results in increased expression of IFNG protein] (PMID 17051331)
- Thimerosal inhibits the reaction [Lipopolysaccharides results in increased secretion of IFNG protein] (PMID 17079650)
- Tin Fluorides inhibits the reaction [Lipopolysaccharides results in increased expression of and results in increased secretion of IFNG protein] (PMID 28390203)
- TLR4 protein promotes the reaction [[IFNG protein co-treated with Lipopolysaccharides] results in increased expression of IL12A mRNA] (PMID 34673087)
- TLR4 protein promotes the reaction [[IFNG protein co-treated with Lipopolysaccharides] results in increased expression of IL1B mRNA] (PMID 34673087)
- TLR4 protein promotes the reaction [[IFNG protein co-treated with Lipopolysaccharides] results in increased expression of IL6 mRNA] (PMID 34673087)
- TLR4 protein promotes the reaction [[IFNG protein co-treated with Lipopolysaccharides] results in increased expression of MYD88 protein] (PMID 34673087)
- TLR4 protein promotes the reaction [[IFNG protein co-treated with Lipopolysaccharides] results in increased expression of NFKBIA protein modified form] (PMID 34673087)
- TLR4 protein promotes the reaction [[IFNG protein co-treated with Lipopolysaccharides] results in increased expression of RELA protein modified form] (PMID 34673087)
- TLR4 protein promotes the reaction [[IFNG protein co-treated with Lipopolysaccharides] results in increased expression of TNF mRNA] (PMID 34673087)
- TLR4 protein promotes the reaction [[IFNG protein co-treated with Lipopolysaccharides] results in increased expression of TRAF6 protein] (PMID 34673087)
- Trehalose inhibits the reaction [[Lipopolysaccharides co-treated with IFNG protein] results in increased expression of PARP1 protein] (PMID 23011206)
- triptolide inhibits the reaction [[Lipopolysaccharides co-treated with IFNG protein] results in increased expression of [IL12A protein binds to IL12B protein]] (PMID 15663903)
- triptolide inhibits the reaction [[Lipopolysaccharides co-treated with IFNG protein] results in increased expression of IL12B protein] (PMID 15663903)
- [Vehicle Emissions co-treated with Lipopolysaccharides co-treated with IFNG protein] results in increased expression of TNF protein (PMID 27224998)
- [Zinc co-treated with Lipopolysaccharides] results in increased expression of IFNG mRNA (PMID 16434472)
- S-(1,2-dichlorovinyl)cysteine inhibits the reaction [Lipopolysaccharides results in increased expression of IFNL1 mRNA] (PMID 35811015)
- [nickel chloride co-treated with Lipopolysaccharides] results in increased secretion of IGF1 protein (PMID 18437699)
- [S-(1,2-dichlorovinyl)cysteine affects the susceptibility to Lipopolysaccharides] which results in increased expression of IGF2BP3 mRNA (PMID 35811015)
- [S-(1,2-dichlorovinyl)cysteine co-treated with Lipopolysaccharides] results in decreased expression of IGF2BP3 mRNA (PMID 35811015)
- [NAT10 protein affects the susceptibility to Lipopolysaccharides] which affects the expression of IGFBP3 mRNA (PMID 35877022)
- [S-(1,2-dichlorovinyl)cysteine affects the susceptibility to Lipopolysaccharides] which results in increased expression of IGFBP3 mRNA (PMID 35811015)
- [NAT10 protein affects the susceptibility to Lipopolysaccharides] which affects the expression of IGFBP4 mRNA (PMID 35877022)
- [S-(1,2-dichlorovinyl)cysteine affects the susceptibility to Lipopolysaccharides] which results in increased expression of IGFBP4 mRNA (PMID 35811015)
- [S-(1,2-dichlorovinyl)cysteine co-treated with Lipopolysaccharides] results in decreased expression of IGFBP4 mRNA (PMID 35811015)
- [S-(1,2-dichlorovinyl)cysteine affects the susceptibility to Lipopolysaccharides] which results in increased expression of IGFBP5 mRNA (PMID 35811015)
- [S-(1,2-dichlorovinyl)cysteine co-treated with Lipopolysaccharides] results in decreased expression of IGFBP5 mRNA (PMID 35811015)
- [S-(1,2-dichlorovinyl)cysteine affects the susceptibility to Lipopolysaccharides] which results in increased expression of IGKV1OR9-2 mRNA (PMID 35811015)
- [S-(1,2-dichlorovinyl)cysteine co-treated with Lipopolysaccharides] results in decreased expression of IGLON5 mRNA (PMID 35811015)
- [S-(1,2-dichlorovinyl)cysteine affects the susceptibility to Lipopolysaccharides] which results in increased expression of IGSF11 mRNA (PMID 35811015)
- [S-(1,2-dichlorovinyl)cysteine affects the susceptibility to Lipopolysaccharides] which results in increased expression of IGSF22 mRNA (PMID 35811015)
- [S-(1,2-dichlorovinyl)cysteine affects the susceptibility to Lipopolysaccharides] which results in increased expression of IGSF23 mRNA (PMID 35811015)
- [S-(1,2-dichlorovinyl)cysteine co-treated with Lipopolysaccharides] results in increased expression of IGSF23 mRNA (PMID 35811015)
- S-(1,2-dichlorovinyl)cysteine inhibits the reaction [Lipopolysaccharides results in increased expression of IGSF3 mRNA] (PMID 35811015)
- [S-(1,2-dichlorovinyl)cysteine co-treated with Lipopolysaccharides] results in decreased expression of IGSF6 mRNA (PMID 35811015)
- 2-(4-morpholinyl)-8-phenyl-4H-1-benzopyran-4-one inhibits the reaction [Lipopolysaccharides results in increased phosphorylation of IKBKB protein] (PMID 18789402)
- 3-(4-methylphenylsulfonyl)-2-propenenitrile inhibits the reaction [Lipopolysaccharides results in increased phosphorylation of and results in increased activity of IKBKB protein] (PMID 21135123)
- Amino Acids, Peptides, and Proteins inhibits the reaction [Lipopolysaccharides results in increased phosphorylation of IKBKB protein] (PMID 22003094)
- Apigenin inhibits the reaction [Lipopolysaccharides results in increased phosphorylation of IKBKB protein] (PMID 36350155)
- atractylodin inhibits the reaction [Lipopolysaccharides results in increased phosphorylation of IKBKB protein] (PMID 34152691)
- Cadmium inhibits the reaction [Lipopolysaccharides results in increased phosphorylation of IKBKB protein] (PMID 27496894)
- glucosamine 6-O-sulfate inhibits the reaction [Lipopolysaccharides results in increased expression of IKBKB protein] (PMID 21877189)
- Lipopolysaccharides results in increased phosphorylation of and results in increased activity of IKBKB protein (PMID 21135123)
- TLR4 protein inhibits the reaction [Apigenin inhibits the reaction [Lipopolysaccharides results in increased phosphorylation of IKBKB protein]] (PMID 36350155)
- [S-(1,2-dichlorovinyl)cysteine affects the susceptibility to Lipopolysaccharides] which results in increased expression of IKBKE-AS1 mRNA (PMID 35811015)
- [S-(1,2-dichlorovinyl)cysteine co-treated with Lipopolysaccharides] results in increased expression of IKBKE-AS1 mRNA (PMID 35811015)
- [S-(1,2-dichlorovinyl)cysteine affects the susceptibility to Lipopolysaccharides] which results in increased expression of IKZF2 mRNA (PMID 35811015)
- [S-(1,2-dichlorovinyl)cysteine affects the susceptibility to Lipopolysaccharides] which results in increased expression of IKZF3 mRNA (PMID 35811015)
- 2-(1'H-indole-3'-carbonyl)thiazole-4-carboxylic acid methyl ester affects the reaction [Lipopolysaccharides affects the expression of IL10 protein] (PMID 24749687)
- 2-chloro-5-nitrobenzanilide inhibits the reaction [Lipopolysaccharides results in increased secretion of IL10 protein] (PMID 17475839)
- 2'-hydroxyflavanone inhibits the reaction [Lipopolysaccharides results in increased secretion of IL10 protein] (PMID 32800949)
- 3-(4-methylphenylsulfonyl)-2-propenenitrile inhibits the reaction [Lipopolysaccharides results in increased expression of IL10 mRNA] (PMID 21135123)
- 6-formylindolo(3,2-b)carbazole affects the reaction [Lipopolysaccharides affects the expression of IL10 protein] (PMID 24749687)
- Acetylcysteine inhibits the reaction [Lipopolysaccharides results in increased expression of IL10 mRNA] (PMID 21424515)
- Acetylcysteine inhibits the reaction [Lipopolysaccharides results in increased expression of IL10 protein] (PMID 21424515)
- alpha-naphthoflavone inhibits the reaction [[Benzo(a)pyrene co-treated with Lipopolysaccharides] affects the expression of IL10 mRNA] (PMID 11737050)
- alpha-naphthoflavone inhibits the reaction [[Benzo(a)pyrene co-treated with Lipopolysaccharides] affects the expression of IL10 protein] (PMID 11737050)
- bardoxolone methyl inhibits the reaction [Lipopolysaccharides results in increased expression of and results in increased secretion of IL10 protein] (PMID 26918785)
- bardoxolone methyl inhibits the reaction [Lipopolysaccharides results in increased expression of IL10 mRNA] (PMID 26918785)
- [Benzo(a)pyrene co-treated with Lipopolysaccharides] affects the expression of IL10 mRNA (PMID 11737050)
- [Benzo(a)pyrene co-treated with Lipopolysaccharides] affects the expression of IL10 protein (PMID 11737050)
- Cannabidiol inhibits the reaction [Lipopolysaccharides results in increased secretion of IL10 protein] (PMID 34740670)
- Cefotaxime inhibits the reaction [Lipopolysaccharides results in increased secretion of IL10 protein] (PMID 16939481)
- Ceftazidime inhibits the reaction [Lipopolysaccharides results in increased secretion of IL10 protein] (PMID 16939481)
- Cefuroxime inhibits the reaction [Lipopolysaccharides results in increased secretion of IL10 protein] (PMID 16939481)
- CEP-11004 inhibits the reaction [Lipopolysaccharides results in increased secretion of IL10 protein] (PMID 17698565)
- Chitosan inhibits the reaction [Lipopolysaccharides results in increased secretion of IL10 protein] (PMID 21329777)
- [chlorocresol results in increased activity of RYR1 protein] inhibits the reaction [Lipopolysaccharides results in increased expression of IL10 protein] (PMID 17707769)
- Ciprofloxacin inhibits the reaction [Lipopolysaccharides results in increased secretion of IL10 protein] (PMID 16939481)
- coagulin-L inhibits the reaction [Lipopolysaccharides results in increased expression of IL10 protein] (PMID 27568862)
- cordycepin inhibits the reaction [Lipopolysaccharides results in increased expression of IL10 mRNA] (PMID 28962083)
- curdlan inhibits the reaction [Lipopolysaccharides results in increased secretion of IL10 protein] (PMID 21329777)
- Dantrolene inhibits the reaction [[chlorocresol results in increased activity of RYR1 protein] inhibits the reaction [Lipopolysaccharides results in increased expression of IL10 protein]] (PMID 17707769)
- Dexamethasone inhibits the reaction [Lipopolysaccharides results in increased expression of IL10 protein] (PMID 27568862)
- dimethylacetamide inhibits the reaction [Lipopolysaccharides results in increased secretion of IL10 protein] (PMID 27782292)
- Epinephrine promotes the reaction [Lipopolysaccharides results in increased expression of IL10 protein] (PMID 10588509)
- Ibuprofen inhibits the reaction [Lipopolysaccharides results in increased expression of IL10 protein] (PMID 19020770)
- IL10 protein affects the reaction [Lipopolysaccharides results in increased expression of IL1B protein] (PMID 11737050)
- IL10 protein inhibits the reaction [Lipopolysaccharides results in increased expression of IL12A mRNA] (PMID 9637507)
- IL10 protein inhibits the reaction [Lipopolysaccharides results in increased expression of IL12B mRNA] (PMID 9637507)
- IL10 protein inhibits the reaction [Lipopolysaccharides results in increased expression of TNF mRNA] (PMID 11994432, 9637507)
- IL10 protein inhibits the reaction [Lipopolysaccharides results in increased expression of TNF protein] (PMID 11994432)
- (+)-JQ1 compound promotes the reaction [Lipopolysaccharides results in decreased expression of IL10 mRNA] (PMID 25725100)
- [Lipopolysaccharides co-treated with nimesulide] results in decreased expression of IL10 (PMID 14984594)
- [Lipopolysaccharides co-treated with Particulate Matter] results in decreased expression of IL10 protein (PMID 22345648)
- [Lipopolysaccharides co-treated with Tetradecanoylphorbol Acetate] results in increased expression of IL10 protein (PMID 17051331)
- [Lipopolysaccharides co-treated with Vehicle Emissions] results in decreased expression of IL10 protein (PMID 22345648)
- Lipopolysaccharides promotes the reaction [Nanotubes, Carbon results in increased expression of IL10 protein] (PMID 27475286)
- Lipopolysaccharides results in increased expression of and results in increased secretion of IL10 protein (PMID 26918785, 28390203)
- Mercuric Chloride inhibits the reaction [Lipopolysaccharides results in increased secretion of IL10 protein] (PMID 20049214)
- Nicotine inhibits the reaction [Lipopolysaccharides results in increased secretion of IL10 protein] (PMID 29673796)
- nonylphenol inhibits the reaction [Lipopolysaccharides results in increased expression of IL10] (PMID 20056579)
- [Particulate Matter co-treated with Lipopolysaccharides] affects the expression of IL10 mRNA (PMID 11737050)
- [Particulate Matter co-treated with Lipopolysaccharides] affects the expression of IL10 protein (PMID 11737050)
- phenanthridone inhibits the reaction [Lipopolysaccharides results in increased secretion of IL10 protein] (PMID 17579050)
- Phloretin inhibits the reaction [Lipopolysaccharides results in increased expression of IL10 protein] (PMID 24707119)
- Plant Extracts inhibits the reaction [Lipopolysaccharides results in decreased expression of IL10 mRNA] (PMID 37664926)
- protosappanin A inhibits the reaction [Lipopolysaccharides results in decreased expression of IL10 mRNA] (PMID 37664926)
- protosappanin B inhibits the reaction [Lipopolysaccharides results in decreased expression of IL10 mRNA] (PMID 37664926)
- [Resveratrol co-treated with [Lipopolysaccharides binds to and results in increased activity of TLR4 protein]] results in decreased secretion of IL10 protein (PMID 24035785)
- Resveratrol inhibits the reaction [Lipopolysaccharides results in increased expression of IL10 protein] (PMID 24707119)
- Resveratrol inhibits the reaction [Lipopolysaccharides results in increased secretion of IL10 protein] (PMID 15135313)
- retinol palmitate inhibits the reaction [Lipopolysaccharides results in increased secretion of IL10 protein] (PMID 17377406)
- Ribavirin inhibits the reaction [Lipopolysaccharides results in increased secretion of IL10 protein] (PMID 9722937)
- Rosiglitazone inhibits the reaction [Lipopolysaccharides results in increased secretion of IL10 protein] (PMID 17475839)
- S-(1,2-dichlorovinyl)cysteine inhibits the reaction [Lipopolysaccharides results in increased expression of IL10 mRNA] (PMID 35811015)
- SB 203580 inhibits the reaction [Lipopolysaccharides results in increased expression of IL10 mRNA] (PMID 21135123)
- SB 203580 inhibits the reaction [Lipopolysaccharides results in increased secretion of IL10 protein] (PMID 17698565)
- Silymarin inhibits the reaction [Lipopolysaccharides results in increased expression of IL10 protein] (PMID 24707119)
- Sirolimus inhibits the reaction [Lipopolysaccharides results in increased expression of IL10 protein] (PMID 11169223)
- Sodium Salicylate inhibits the reaction [Lipopolysaccharides results in increased expression of IL10 mRNA] (PMID 10328874)
- Spironolactone inhibits the reaction [[Tetradecanoylphorbol Acetate co-treated with Lipopolysaccharides] results in increased expression of IL10 protein] (PMID 17051331)
- Sulfasalazine inhibits the reaction [[Tetradecanoylphorbol Acetate co-treated with Lipopolysaccharides] results in increased expression of IL10 protein] (PMID 17051331)
- Suramin inhibits the reaction [Lipopolysaccharides results in increased expression of and results in increased activity of IL10 protein] (PMID 15914193)
- Terbutaline promotes the reaction [Lipopolysaccharides results in increased expression of IL10 protein] (PMID 9258252)
- tetradecylselenoacetic acid inhibits the reaction [Lipopolysaccharides results in decreased expression of IL10 protein] (PMID 17185614)
- thieno(2,3-c)isoquinolin-5-one inhibits the reaction [Lipopolysaccharides results in increased secretion of IL10 protein] (PMID 17579050)
- Tin Fluorides inhibits the reaction [Lipopolysaccharides results in increased expression of and results in increased secretion of IL10 protein] (PMID 28390203)
- Tobacco Smoke Pollution inhibits the reaction [Lipopolysaccharides results in increased secretion of IL10 protein] (PMID 29673796)
- Tretinoin promotes the reaction [Lipopolysaccharides results in increased expression of IL10 mRNA] (PMID 17253143)
- Tretinoin promotes the reaction [Lipopolysaccharides results in increased expression of IL10 protein] (PMID 17253143)
- Vancomycin promotes the reaction [Lipopolysaccharides results in increased secretion of IL10 protein] (PMID 16939481)
- [Vehicle Emissions co-treated with Lipopolysaccharides] affects the expression of IL10 mRNA (PMID 11737050)
- [Vehicle Emissions co-treated with Lipopolysaccharides] affects the expression of IL10 protein (PMID 11737050)
- Zymosan inhibits the reaction [Lipopolysaccharides results in increased secretion of IL10 protein] (PMID 21329777)
- [Acetaminophen co-treated with Lipopolysaccharides] results in increased expression of IL10RA mRNA (PMID 31059760)
- [S-(1,2-dichlorovinyl)cysteine affects the susceptibility to Lipopolysaccharides] which results in increased expression of IL10RA mRNA (PMID 35811015)
- [Acetaminophen co-treated with Lipopolysaccharides] results in increased expression of IL10RB mRNA (PMID 31059760)
- Triclosan inhibits the reaction [Lipopolysaccharides results in increased expression of IL11 mRNA] (PMID 20507366)
- 2-chloro-5-nitrobenzanilide inhibits the reaction [Lipopolysaccharides results in increased secretion of [IL12A protein binds to IL12B protein]] (PMID 17475839)
- 2'-hydroxyflavanone inhibits the reaction [Lipopolysaccharides results in increased secretion of IL12A protein] (PMID 32800949)
- 6-formylindolo(3,2-b)carbazole inhibits the reaction [Lipopolysaccharides results in increased expression of IL12A mRNA] (PMID 27783115)
- [Acetylmuramyl-Alanyl-Isoglutamine co-treated with Lipopolysaccharides] results in increased expression of [IL12A protein binds to IL12B protein] (PMID 16299289)
- Alitretinoin inhibits the reaction [Lipopolysaccharides results in increased secretion of [IL12A protein binds to IL12B protein]] (PMID 17475839)
- Carvedilol promotes the reaction [Lipopolysaccharides results in increased expression of [IL12A protein binds to IL12B protein]] (PMID 15229385)
- Diltiazem inhibits the reaction [Lipopolysaccharides results in increased expression of IL12A mRNA] (PMID 15652234)
- Diltiazem inhibits the reaction [Lipopolysaccharides results in increased expression of [IL12A protein binds to IL12B protein]] (PMID 15652234)
- Dinoprostone inhibits the reaction [Lipopolysaccharides results in increased secretion of [IL12A protein binds to IL12B protein]] (PMID 11369638)
- [heptanoyl-gamma-D-glutamyl-L-meso-diaminopimelyl-D-alanine co-treated with Lipopolysaccharides] results in increased expression of [IL12A protein binds to IL12B protein] (PMID 16299289)
- indole-3-carbinol inhibits the reaction [Lipopolysaccharides results in increased expression of IL12A mRNA] (PMID 27783115)
- Lipopolysaccharides results in increased expression of and results in increased secretion of [IL12A protein binds to IL12B protein] (PMID 28390203)
- Lipopolysaccharides results in increased expression of [IL12A protein binds to IL12B protein] (PMID 10651989, 15229385, 15652234)
- Lipopolysaccharides results in increased secretion of [IL12A protein binds to IL12B protein] (PMID 11369638, 17475839, 9722937)
- Lipopolysaccharides results in increased secretion of [IL12B protein binds to IL12A protein] (PMID 15135313)
- Resveratrol promotes the reaction [Lipopolysaccharides results in increased secretion of [IL12B protein co-treated with IL12A protein]] (PMID 15135313)
- Ribavirin promotes the reaction [Lipopolysaccharides results in increased secretion of [IL12A protein binds to IL12B protein]] (PMID 9722937)
- Rosiglitazone inhibits the reaction [Lipopolysaccharides results in increased secretion of [IL12A protein binds to IL12B protein]] (PMID 17475839)
- S-(1,2-dichlorovinyl)cysteine inhibits the reaction [Lipopolysaccharides results in increased expression of IL12A mRNA] (PMID 35811015)
- Tetrachlorodibenzodioxin inhibits the reaction [Lipopolysaccharides results in increased expression of IL12A mRNA] (PMID 27783115)
- Tin Fluorides inhibits the reaction [Lipopolysaccharides results in increased expression of and results in increased secretion of [IL12A protein binds to IL12B protein]] (PMID 28390203)
- trichostatin A inhibits the reaction [Lipopolysaccharides results in increased expression of IL12A mRNA] (PMID 12470611)
- 2,2',4,4'-tetrabromodiphenyl ether inhibits the reaction [Lipopolysaccharides results in increased secretion of IL12B protein] (PMID 19211157)
- 8-Hydroxy-2-(di-n-propylamino)tetralin promotes the reaction [Lipopolysaccharides results in increased secretion of IL12B protein] (PMID 15802305)
- Adenosine Triphosphate inhibits the reaction [Lipopolysaccharides results in increased expression of IL12B protein] (PMID 17707769)
- Arachidonic Acid inhibits the reaction [Lipopolysaccharides results in increased expression of IL12B mRNA] (PMID 15684433)
- coagulin-L inhibits the reaction [Lipopolysaccharides results in increased expression of IL12B protein] (PMID 27568862)
- Dexamethasone inhibits the reaction [Lipopolysaccharides results in increased expression of IL12B protein] (PMID 27568862)
- Diltiazem inhibits the reaction [Lipopolysaccharides results in increased expression of IL12B mRNA] (PMID 15652234)
- Dinoprostone inhibits the reaction [Lipopolysaccharides results in increased secretion of IL12B protein] (PMID 11369638)
- Eicosapentaenoic Acid inhibits the reaction [Lipopolysaccharides results in increased expression of IL12B mRNA] (PMID 15684433)
- Fatty Acids, Unsaturated inhibits the reaction [Lipopolysaccharides results in increased expression of IL12B mRNA] (PMID 15684433)
- (+)-JQ1 compound inhibits the reaction [Lipopolysaccharides results in increased expression of IL12B mRNA] (PMID 25725100)
- [Lipopolysaccharides co-treated with resiquimod] results in increased expression of [IL12B protein binds to IL12B protein] (PMID 18490488)
- [Lipopolysaccharides co-treated with resiquimod] results in increased expression of [IL12B protein binds to IL23A protein] (PMID 18490488)
- NFE2L2 protein affects the reaction [Particulate Matter analog inhibits the reaction [Lipopolysaccharides results in increased expression of IL12B protein]] (PMID 16890772)
- NFE2L2 protein affects the reaction [sulforaphane inhibits the reaction [Lipopolysaccharides results in increased expression of IL12B protein]] (PMID 16890772)
- NFE2L2 protein affects the reaction [Vehicle Emissions analog inhibits the reaction [Lipopolysaccharides results in increased expression of IL12B protein]] (PMID 16890772)
- Particulate Matter analog inhibits the reaction [Lipopolysaccharides results in increased expression of IL12B protein] (PMID 16890772)
- phenanthridone inhibits the reaction [Lipopolysaccharides results in increased secretion of IL12B protein] (PMID 17579050)
- Resveratrol promotes the reaction [Lipopolysaccharides results in increased secretion of IL12B protein] (PMID 15135313)
- [S-(1,2-dichlorovinyl)cysteine co-treated with Lipopolysaccharides] results in increased expression of IL12B mRNA (PMID 35811015)
- S-(1,2-dichlorovinyl)cysteine inhibits the reaction [Lipopolysaccharides results in increased expression of IL12B mRNA] (PMID 35811015)
- sulforaphane inhibits the reaction [Lipopolysaccharides results in increased expression of IL12B protein] (PMID 16890772)
- thieno(2,3-c)isoquinolin-5-one inhibits the reaction [Lipopolysaccharides results in increased secretion of IL12B protein] (PMID 17579050)
- Tretinoin inhibits the reaction [Lipopolysaccharides results in increased expression of IL12B mRNA] (PMID 17253143)
- trichostatin A inhibits the reaction [Lipopolysaccharides results in increased expression of IL12B mRNA] (PMID 12470611)
- Vehicle Emissions analog inhibits the reaction [Lipopolysaccharides results in increased expression of IL12B protein] (PMID 16890772)
- [Calcitriol co-treated with Tetradecanoylphorbol Acetate co-treated with Lipopolysaccharides co-treated with IL13 protein] affects the phosphorylation of STAT6 protein (PMID 26091108)
- [Calcitriol co-treated with Tetradecanoylphorbol Acetate co-treated with Lipopolysaccharides co-treated with IL13 protein co-treated with IL4 protein] affects the phosphorylation of STAT6 protein (PMID 26091108)
- [Calcitriol co-treated with Tetradecanoylphorbol Acetate co-treated with Lipopolysaccharides co-treated with IL13 protein co-treated with Nanotubes, Carbon] affects the phosphorylation of STAT6 protein (PMID 26091108)
- [Calcitriol co-treated with Tetradecanoylphorbol Acetate co-treated with Lipopolysaccharides co-treated with IL13 protein co-treated with Nanotubes, Carbon co-treated with IL4 protein] affects the phosphorylation of STAT6 protein (PMID 26091108)
- coagulin-L inhibits the reaction [Lipopolysaccharides results in increased expression of IL13 protein] (PMID 27568862)
- Dexamethasone inhibits the reaction [Lipopolysaccharides results in increased expression of IL13 protein] (PMID 27568862)
- Glutathione inhibits the reaction [[Thimerosal co-treated with Lipopolysaccharides] results in increased secretion of IL13 protein] (PMID 17079650)
- IL13 protein inhibits the reaction [[Calcitriol co-treated with Tetradecanoylphorbol Acetate co-treated with Lipopolysaccharides co-treated with Nanotubes, Carbon] affects the secretion of IL1B protein] (PMID 26091108)
- [IL4 protein co-treated with IL13 protein] inhibits the reaction [Lipopolysaccharides results in decreased expression of PRKD1 protein] (PMID 37182445)
- [IL4 protein co-treated with IL13 protein] inhibits the reaction [Lipopolysaccharides results in decreased expression of PRKD3 protein] (PMID 37182445)
- [IL4 protein co-treated with IL13 protein] inhibits the reaction [Lipopolysaccharides results in increased expression of PRKD2 protein] (PMID 37182445)
- [Thimerosal co-treated with Lipopolysaccharides] results in increased secretion of IL13 protein (PMID 17079650)
- Triclosan inhibits the reaction [Lipopolysaccharides results in increased expression of IL13 mRNA] (PMID 20507366)
- [S-(1,2-dichlorovinyl)cysteine co-treated with Lipopolysaccharides] results in increased expression of IL13RA2 mRNA (PMID 35811015)
- coagulin-L inhibits the reaction [Lipopolysaccharides results in increased expression of IL15 protein] (PMID 27568862)
- Dexamethasone inhibits the reaction [Lipopolysaccharides results in increased expression of IL15 protein] (PMID 27568862)
- [nickel chloride co-treated with Lipopolysaccharides] results in increased secretion of IL15 protein (PMID 18437699)
- S-(1,2-dichlorovinyl)cysteine inhibits the reaction [Lipopolysaccharides results in increased expression of IL15 mRNA] (PMID 35811015)
- [S-(1,2-dichlorovinyl)cysteine co-treated with Lipopolysaccharides] results in increased expression of IL15RA mRNA (PMID 35811015)
- S-(1,2-dichlorovinyl)cysteine inhibits the reaction [Lipopolysaccharides results in increased expression of IL15RA mRNA] (PMID 35811015)
- [S-(1,2-dichlorovinyl)cysteine co-treated with Lipopolysaccharides] results in decreased expression of IL16 mRNA (PMID 35811015)
- [bisphenol F co-treated with Lipopolysaccharides] results in increased expression of IL17A mRNA (PMID 34774955)
- [Lipopolysaccharides co-treated with Nicotine] results in increased expression of IL17A mRNA (PMID 23199342)
- Resveratrol inhibits the reaction [[Lipopolysaccharides co-treated with Nicotine] results in increased expression of IL17A mRNA] (PMID 23199342)
- SIRT1 protein inhibits the reaction [[Lipopolysaccharides co-treated with Nicotine] results in increased expression of IL17A mRNA] (PMID 23199342)
- [S-(1,2-dichlorovinyl)cysteine affects the susceptibility to Lipopolysaccharides] which results in increased expression of IL17REL mRNA (PMID 35811015)
- 3-methyladenine promotes the reaction [[Acrolein co-treated with Lipopolysaccharides] results in increased expression of IL18 protein] (PMID 30205151)
- acanthoic acid inhibits the reaction [[Ethanol co-treated with Lipopolysaccharides] results in increased expression of IL18 mRNA] (PMID 28964808)
- acanthoic acid inhibits the reaction [[Ethanol co-treated with Lipopolysaccharides] results in increased expression of IL18 protein] (PMID 28964808)
- [Acetaminophen co-treated with Lipopolysaccharides] affects the expression of IL18 mRNA (PMID 31059760)
- Acetylcysteine inhibits the reaction [[Acrolein co-treated with Lipopolysaccharides] results in increased expression of IL18 protein] (PMID 30205151)
- Acetylcysteine inhibits the reaction [Acrolein promotes the reaction [Lipopolysaccharides results in increased expression of IL18 protein]] (PMID 36055550)
- Acetylcysteine inhibits the reaction [Lipopolysaccharides promotes the reaction [Acrolein results in increased expression of IL18 protein]] (PMID 36055550)
- Acetylcysteine inhibits the reaction [Lipopolysaccharides results in increased secretion of IL18 protein] (PMID 34791735)
- [Acrolein co-treated with Lipopolysaccharides] results in increased expression of IL18 protein (PMID 30205151)
